MNXR168768: reaction in the MetaNetX namespace

Reaction: 3 malonyl-CoA + 9-decenoyl-CoA + 3 H(+) = 3 CO2 + 4-hydroxy-6-(2-oxoundec-10-en-1-yl)pyran-2-one + 4 CoA
Mass and charge balanced.
Compounds:
- malonyl-CoA (MNXM1106093; chebi:57384), C24H33N7O19P3S, charge -5, SMILES CC(C)(COP(=O)([O-])OP(=O)([O-])OC[C@H]1O[C@@H](N2C=NC3=C2N=CN=C3N)[C@H](O)[C@@H]1OP(=O)([O-])[O-])[C@@H](O)C(=O)NCCC(=O)NCCSC(=O)CC(=O)[O-]
- 9-decenoyl-CoA (MNXM145752; chebi:84214), C31H48N7O17P3S, charge -4, SMILES C=CCCCCCCCC(=O)SCCNC(=O)CCNC(=O)[C@H](O)C(C)(C)COP(=O)([O-])OP(=O)([O-])OC[C@H]1O[C@@H](N2C=NC3=C2N=CN=C3N)[C@H](O)[C@@H]1OP(=O)([O-])[O-]
- H(+) (MNXM1; mnx:PROTON), H, charge 1, SMILES [H+]
- CO2 (MNXM13; chebi:16526), CO2, charge 0, SMILES O=C=O
- 4-hydroxy-6-(2-oxoundec-10-en-1-yl)pyran-2-one (MNXM146963; chebi:85494), C16H22O4, charge 0, SMILES C=CCCCCCCCC(=O)CC1=CC(O)=CC(=O)O1
- CoA (MNXM727276; chebi:57287), C21H32N7O16P3S, charge -4, SMILES CC(C)(COP(=O)([O-])OP(=O)([O-])OC[C@H]1O[C@@H](N2C=NC3=C2N=CN=C3N)[C@H](O)[C@@H]1OP(=O)([O-])[O-])[C@@H](O)C(=O)NCCC(=O)NCCS

The same reaction in each source database:
- Rhea 45924: 9-decenoyl-CoA + 3 malonyl-CoA + 3 H(+) = 4-hydroxy-6-(2-oxoundec-10-en-1-yl)pyran-2-one + 3 CO2 + 4 CoA
